Signed pathway graph from BioCarta. Organism: Homo sapiens.

PI3K activates or gives rise to (+) PIP3; MYC
B-cell antigen/BCR complex is a complex of B-cell antigen, BCR complex
B-cell antigen/BCR complex activates or gives rise to (+) FRAP1; PTEN; RPS6KB1
PTEN activates or gives rise to (+) PIP2
FRAP1 activates or gives rise to (+) PPP2R5D
TGF-beta/TGF-beta R1 is a complex of TGFBR1, TGF-beta
TGF-beta/TGF-beta-R1/TGF-beta-R2 is a complex of TGFBR2, TGF-beta/TGF-beta R1
TGF-beta/TGF-beta/TGF-beta-R1/TGF-beta-R1/TGF-beta-R2/TGF-beta-R2 is a complex of TGF-beta/TGF-beta-R1/TGF-beta-R2
TGF-beta/TGF-beta/TGF-beta-R1/TGF-beta-R1/TGF-beta-R2/TGF-beta-R2 activates or gives rise to (+) SMAD; PPP2R5D
PPP2R5D activates or gives rise to (+) RPS6KB1
RPS6KB1 activates or gives rise to (+) CTCF; MYC
SMAD activates or gives rise to (+) CTCF
CTCF activates transcription of (+) CDKN2A; CDKN1B
CTCF represses transcription of (-) MYC
MYC activates transcription of (+) CTCF
CDKN2A activates or gives rise to (+) MDM2
PIP2 activates or gives rise to (+) PIP3
PIP3 activates or gives rise to (+) PIP2

Genes (12): BCR, CDKN1B, CDKN2A, CTCF, MDM2, MTOR, MYC, PPP2R5D, PTEN, RPS6KB1, TGFBR1, TGFBR2

Pathway: ctcf: first multivalent nuclear factor